Transcription factor: HOPX (HOP homeobox)
Species: Homo sapiens
Database: OmniPath curated transcription factor targets

Targets, with the resources that list them (3):
- LORICRIN (loricrin cornified envelope precursor protein): CollecTRI, TRRUST; PMID 21256618
- FLG (filaggrin): CollecTRI, SIGNOR, TRRUST; PMID 21256618
- FOS (Fos proto-oncogene, AP-1 transcription factor subunit): CollecTRI, ExTRI, GEREDB, NTNU.Curated, TRRUST; PMID 19173292
